Equation: GDP-alpha-D-glucose + D-glucose 6-phosphate = alpha,alpha-trehalose 6-phosphate + GDP + H(+)
Left side:
- GDP-alpha-D-glucose [GDP-α-D-glucose(2−)]: CHEBI:62230; formula C16H23N5O16P2, charge -2; SMILES Nc1nc2c(ncn2[C@@H]2O[C@H](COP(=O)([O-])OP(=O)([O-])O[C@H]3O[C@H](CO)[C@@H](O)[C@H](O)[C@H]3O)[C@@H](O)[C@H]2O)c(=O)[nH]1
- D-glucose 6-phosphate [D-glucopyranose 6-phosphate(2−)]: CHEBI:61548; formula C6H11O9P, charge -2; SMILES O=P([O-])([O-])OC[C@H]1OC(O)[C@H](O)[C@@H](O)[C@@H]1O
Right side:
- alpha,alpha-trehalose 6-phosphate [α,α-trehalose 6-phosphate(2−)]: CHEBI:58429; formula C12H21O14P, charge -2; SMILES O=P([O-])([O-])OC[C@H]1O[C@H](O[C@H]2O[C@H](CO)[C@@H](O)[C@H](O)[C@H]2O)[C@H](O)[C@@H](O)[C@@H]1O
- GDP [GDP(3−)]: CHEBI:58189; formula C10H12N5O11P2, charge -3; SMILES Nc1nc2c(ncn2[C@@H]2O[C@H](COP(=O)([O-])OP(=O)([O-])[O-])[C@@H](O)[C@H]2O)c(=O)[nH]1
- H(+) [hydron]: CHEBI:15378; formula H, charge 1; SMILES [H+]
Reaction SMILES (left to right): NC1=NC2=C(/N=C\N2[C@@H]2O[C@H](COP(=O)([O-])OP(=O)([O-])O[C@H]3O[C@H](CO)[C@@H](O)[C@H](O)[C@H]3O)[C@@H](O)[C@H]2O)C(=O)N1.O=P([O-])([O-])OC[C@H]1OC(O)[C@H](O)[C@@H](O)[C@@H]1O>>O=P([O-])([O-])OC[C@H]1O[C@H](O[C@H]2O[C@H](CO)[C@@H](O)[C@H](O)[C@H]2O)[C@H](O)[C@@H](O)[C@@H]1O.NC1=NC2=C(N=CN2[C@@H]2O[C@H](COP(=O)([O-])OP(=O)([O-])[O-])[C@@H](O)[C@H]2O)C(=O)N1.[H+]
Status: approved, chemically balanced.
Specific form of: a ribonucleoside 5'-diphosphate-alpha-D-glucose + D-glucose 6-phosphate = alpha,alpha-trehalose 6-phosphate + a ribonucleoside 5'-diphosphate + H(+) (RHEA:54132)

Enzymes curated in Swiss-Prot (16 proteins, 16 organisms):
- Mycobacterium tuberculosis (strain ATCC 25618 / H37Rv): otsA (P9WN11; experimental; PMID:12473104)
- Mycolicibacterium smegmatis (strain ATCC 700084 / mc(2)155) (Mycobacterium smegmatis): otsA (A0R4M9; experimental)
- Mycobacterium avium (strain 104): otsA (A0QAK7; by similarity)
- Mycobacterium bovis (strain ATCC BAA-935 / AF2122/97): otsA (Q7TWE1; by similarity)
- Mycobacterium bovis (strain BCG / Pasteur 1173P2): otsA (A1KPH5; by similarity)
- Mycobacterium leprae (strain TN): otsA (Q50167; by similarity)
- Mycobacterium marinum (strain ATCC BAA-535 / M): otsA (B2HHY2; by similarity)
- Mycobacterium sp. (strain JLS): otsA (A3Q6H9; by similarity)
- Mycobacterium sp. (strain KMS): otsA (A1UM30; by similarity)
- Mycobacterium sp. (strain MCS): otsA (Q1B321; by similarity)
- Mycobacterium tuberculosis (strain ATCC 25177 / H37Ra): otsA (A5U8G5; by similarity)
- Mycobacterium tuberculosis (strain CDC 1551 / Oshkosh): otsA (P9WN10; by similarity)
- Mycobacterium ulcerans (strain Agy99): otsA (A0PUT6; by similarity)
- Mycolicibacterium gilvum (strain PYR-GCK) (Mycobacterium gilvum (strain PYR-GCK)): otsA (A4T7Q6; by similarity)
- Mycolicibacterium paratuberculosis (strain ATCC BAA-968 / K-10) (Mycobacterium paratuberculosis): otsA (Q743L8; by similarity)
- Mycolicibacterium vanbaalenii (strain DSM 7251 / JCM 13017 / BCRC 16820 / KCTC 9966 / NRRL B-24157 / PYR-1) (Mycobacterium vanbaalenii): otsA (A1TFL3; by similarity)

Literature: PMID:6022837, PMID:12473104

Enzyme classification: EC 2.4.1.36, alpha,alpha-trehalose-phosphate synthase (GDP-forming)
Gene Ontology function: GO:0047260 alpha,alpha-trehalose-phosphate synthase (GDP-forming) activity
Cross-references: MetaCyc 2.4.1.36-RXN; KEGG R02168
Comment: Cited by: "Properties of a trehalose phosphate synthetase from Mycobacterium smegmatis. Activation of the enzyme by polynucleotides and other polyanions." Lapp D., Patterson B.W., Elbein A.D. J. Biol. Chem. 246:4567-4579(1971)
Rhea entry RHEA:14605.
